Signaling by FLT3 fusion proteins

Organism: Homo sapiens
Source: Reactome R-HSA-9703465

Parent pathway: FLT3 signaling in disease

In addition to internal tandem duplications and activating point mutations, FLT3 is also subject at low frequency to translocations that generate fusion proteins. These fusion proteins occur in some chronic myeloid leukemias as well as myeloid neoplasms with eosinophilia, and generate constitutively active proteins by virtue of fusing a N-terminal partner encoding a dimerization domain with the intracellular region of FLT3 (reviewed in Reiter and Gotlib, 2017; Kazi and Roonstrand, 2019). To date, 6 fusion partner genes of FLT3 have been identified: ETV6, TRIP11, MYO18A, SPTBN1, GOLGB1 and ZMYM2 (Balwin et al, 2007; Vu et al, 2006; Walz et al, 2011; Falchi et al, 2014; Chung et al, 2017; Troadec et al, 2017; Grand et al, 2007; Jawhar et al, 2017; Zhang et al, 2018).
PMID: 28751768, 21705501, 30559310, 27795560, 24854988, 29025582, 28028030, 31066629, 17764812, 16761019, 17268528

Steps, following the curated links (steps without a link are placed after those that make their inputs):

1. Ligand-independent dimerization of FLT3 fusion proteins
In addition to internal tandem duplications and activating point mutations, the FLT3 locus is also subject at low frequency to translocations (reviewed in Reiter and Gotlib, 2017; Kazi and Roonstrand, 2019). These translocations generally bring together an N-terminal partner gene encoding a dimerization domain with the intracellular portion of FLT3 containing the kinase domain and result in a protein that undergoes constitutive, ligand-independent dimerization. To date, 6 fusion partner genes have been identified: ETV6 (the most frequent), GOLGB1, SPTBN1, ZMYM2, TRIP11 and MYO18A, although not all have been functionally characterized. Where examined, the fusion proteins promote downstream signaling through the PI3K/AKT, MAP kinase and STAT5 signaling pathways and support IL-3-independent transformation of murine BaF3 cells (Baldwin et al, 2007; Vu et al, 2006; Vu et al, 2009; Walz et al, 2011; Falchi et al, 2014; Chung et al, 2017; Troadec et al, 2017; Grand et al, 2007; Jawhar et al, 2017; Zhang et al, 2018; Chonabayashi et al, 2013; reviewed in Kazi and Roonstrand, 2019).
Equation: 2 FLT3 fusion proteins -> FLT3 fusion dimers
Takes place in: cytosol
Where:
  FLT3 fusion proteins = any of ETV6(1-301)-FLT3(574-993) fusion, ETV6(1-384)-FLT3(569-993) fusion, GOLGB1(1-2893)-FLT3(591-993) fusion, SPTBN1(2-159)-FLT3(570-993) fusion, TRIP11(2-1724)-FLT3(594-993) fusion, ZMYM2(1-1057)-FLT3(586-993) fusion, ZMYM2(1-1059)-FLT3(594-993) fusion, MYO18A(1-1462)-FLT3(595-993) fusion, ETV6(1-154)insGSFILG-p-6Y-FLT3(573-993) fusion, ETV6(1-336)insGCS-FLT3(573-993) fusion, ETV6(1-384)-FLT3(573-993) fusion
  ETV6(1-301)-FLT3(574-993) fusion: with Insertion of residues 574 to 993 at 302 from UniProt:P36888 FLT3
  ETV6(1-384)-FLT3(569-993) fusion: with Insertion of residues 569 to 993 at 385 from UniProt:P36888 FLT3
  GOLGB1(1-2893)-FLT3(591-993) fusion: with Insertion of residues 591 to 993 at 2894 from UniProt:P36888 FLT3
  SPTBN1(2-159)-FLT3(570-993) fusion: with Insertion of residues 570 to 993 at 160 from UniProt:P36888 FLT3
  TRIP11(2-1724)-FLT3(594-993) fusion: with Insertion of residues 594 to 993 at 1725 from UniProt:P36888 FLT3
  ZMYM2(1-1057)-FLT3(586-993) fusion: with Insertion of residues 586 to 993 at 1058 from UniProt:P36888 FLT3
  ZMYM2(1-1059)-FLT3(594-993) fusion: with Insertion of residues 594 to 993 at 1060 from UniProt:P36888 FLT3
  MYO18A(1-1462)-FLT3(595-993) fusion: with Insertion of residues 595 to 993 at 1463 from UniProt:P36888 FLT3
  ETV6(1-154)insGSFILG-p-6Y-FLT3(573-993) fusion: with Insertion of residues 573 to 993 at 155 from UniProt:P36888 FLT3, Replacement of residues 154 to 154 by EGSFILG, O4'-phospho-L-tyrosine at 589, O4'-phospho-L-tyrosine at 591, O4'-phospho-L-tyrosine at 599, O4'-phospho-L-tyrosine at 768, O4'-phospho-L-tyrosine at 955, O4'-phospho-L-tyrosine at 969
  ETV6(1-336)insGCS-FLT3(573-993) fusion: with Insertion of residues 570 to 993 at 337 from UniProt:P36888 FLT3, Replacement of residues 336 to 336 by AGCS
  ETV6(1-384)-FLT3(573-993) fusion: with Insertion of residues 573 to 993 at 385 from UniProt:P36888 FLT3
  FLT3 fusion dimers = any of ETV6(1-384)-FLT3(569-993) fusion dimer, ETV6(1-301)-FLT3(574-993) fusion dimer, GOLGB1(1-2893)-FLT3(591-993) fusion dimer, SPTBN1(2-159)-FLT3570-993) fusion dimer, TRIP11(2-1724)-FLT3(594-993) fusion dimer, ZMYM2(1-1057)-FLT3(586-993) fusion dimer, ZMYM2(1-1059)-FLT3(594-993) fusion dimer, MYO18A(1-1462)-FLT3(595-993) fusion dimer, ETV6(1-154insGSFILG)-FLT3(573-993) fusion dimer, ETV6(1-338insGCS)-FLT3(573-993) fusion dimer, ETV6(1-384)-FLT3(573-993) fusion dimer
  ETV6(1-384)-FLT3(569-993) fusion dimer = complex of 2 ETV6(1-384)-FLT3(569-993) fusion
  ETV6(1-301)-FLT3(574-993) fusion dimer = complex of 2 ETV6(1-301)-FLT3(574-993) fusion
  GOLGB1(1-2893)-FLT3(591-993) fusion dimer = complex of 2 GOLGB1(1-2893)-FLT3(591-993) fusion
  SPTBN1(2-159)-FLT3570-993) fusion dimer = complex of 2 SPTBN1(2-159)-FLT3(570-993) fusion
  TRIP11(2-1724)-FLT3(594-993) fusion dimer = complex of 2 TRIP11(2-1724)-FLT3(594-993) fusion
  ZMYM2(1-1057)-FLT3(586-993) fusion dimer = complex of 2 ZMYM2(1-1057)-FLT3(586-993) fusion
  ZMYM2(1-1059)-FLT3(594-993) fusion dimer = complex of 2 ZMYM2(1-1059)-FLT3(594-993) fusion
  MYO18A(1-1462)-FLT3(595-993) fusion dimer = complex of 2 MYO18A(1-1462)-FLT3(595-993) fusion
  ETV6(1-154insGSFILG)-FLT3(573-993) fusion dimer = complex of 2 ETV6(1-154)insGSFILG-FLT3(573-993) fusion
  ETV6(1-154)insGSFILG-FLT3(573-993) fusion: with Insertion of residues 573 to 993 at 155 from UniProt:P36888 FLT3, Replacement of residues 154 to 154 by EGSFILG
  ETV6(1-338insGCS)-FLT3(573-993) fusion dimer = complex of 2 ETV6(1-336)insGCS-FLT3(573-993) fusion
  ETV6(1-384)-FLT3(573-993) fusion dimer = complex of 2 ETV6(1-384)-FLT3(573-993) fusion
PMID: 21705501, 23168613, 24854988, 29025582, 31066629, 16761019, 28751768, 30559310, 27795560, 19345670, 28028030, 17764812, 17268528
Followed by: step 2

2. FLT3 fusion dimers autophosphorylate
After ligand-independent dimerization, FLT3 fusion proteins are trans-autophosophorylated on tyrosine residues, activating downstream signaling through PI3K/AKT, MAP kinase and STAT5 pathways (Vu et al, 2006; Grand et al, 2007; Vu et al, 2009; Troadec et al, 2017; Chonabayashi et al, 2013; reviewed in Kazi and Roonstrand, 2019).
Equation: FLT3 fusion dimers + 8 ATP -> 8 ADP + p-Y FLT3 fusion dimers
Takes place in: cytosol
Catalysed by: FLT3 fusion dimers, protein tyrosine kinase activity (EC 2.7.10.2)
Where:
  p-Y FLT3 fusion dimers = any of ETV6(1-384)-p-3Y FLT3(659-1620) fusion dimer, ETV6(1-301)-p-6Y FLT3(574-993) fusion dimer, GOLGB1(1-2893)-p-5Y FLT3(591-993) fusion dimer, SPTBN1(2-159)-p-6Y FLT3(570-993) fusion dimer, TRIP11(2-1724)-p-4Y FLT3(594-993) fusion dimer, ZMYM2(1-1057)-p-5Y FLT3(586-993) fusion dimer, ZMYM2(1-1059)-p-4Y FLT3(594-993) fusion dimer, MYO18A(1-1462)-p-4Y FLT3(595-993) fusion dimer, ETV6(1-154insGSFILG)-p-6Y FLT3(573-993) fusion dimer, ETV6(1-338insGCS)-p-6Y FLT3(573-993) fusion dimer, ETV6(1-384)-p-6Y FLT3(573-993) fusion dimer
  ETV6(1-384)-p-3Y FLT3(659-1620) fusion dimer = complex of 2 ETV6(1-384)-p-3Y-FLT3(659-1620) fusion
  ETV6(1-384)-p-3Y-FLT3(659-1620) fusion: with Insertion of residues 569 to 993 at 385 from UniProt:P36888 FLT3, O4'-phospho-L-tyrosine at 768, O4'-phospho-L-tyrosine at 955, O4'-phospho-L-tyrosine at 969
  ETV6(1-301)-p-6Y FLT3(574-993) fusion dimer = complex of 2 ETV6(1-301)-p-6Y-FLT3(574-993) fusion
  ETV6(1-301)-p-6Y-FLT3(574-993) fusion: with O4'-phospho-L-tyrosine at 589, O4'-phospho-L-tyrosine at 591, O4'-phospho-L-tyrosine at 599, O4'-phospho-L-tyrosine at 768, O4'-phospho-L-tyrosine at 955, O4'-phospho-L-tyrosine at 969, Insertion of residues 574 to 993 at 302 from UniProt:P36888 FLT3
  GOLGB1(1-2893)-p-5Y FLT3(591-993) fusion dimer = complex of 2 GOLGB1(1-2893)-p-5Y-FLT3(591-993) fusion
  GOLGB1(1-2893)-p-5Y-FLT3(591-993) fusion: with Insertion of residues 591 to 993 at 2894 from UniProt:P36888 FLT3, O4'-phospho-L-tyrosine at 591, O4'-phospho-L-tyrosine at 599, O4'-phospho-L-tyrosine at 768, O4'-phospho-L-tyrosine at 955, O4'-phospho-L-tyrosine at 969
  SPTBN1(2-159)-p-6Y FLT3(570-993) fusion dimer = complex of 2 SPTBN1(2-159)-p-6Y-FLT3(570-993) fusion
  SPTBN1(2-159)-p-6Y-FLT3(570-993) fusion: with Insertion of residues 570 to 993 at 160 from UniProt:P36888 FLT3, O4'-phospho-L-tyrosine at 589, O4'-phospho-L-tyrosine at 591, O4'-phospho-L-tyrosine at 599, O4'-phospho-L-tyrosine at 768, O4'-phospho-L-tyrosine at 955, O4'-phospho-L-tyrosine at 969
  TRIP11(2-1724)-p-4Y FLT3(594-993) fusion dimer = complex of 2 TRIP11(2-1724)-p-4Y-FLT3(594-993) fusion
  TRIP11(2-1724)-p-4Y-FLT3(594-993) fusion: with Insertion of residues 594 to 993 at 1725 from UniProt:P36888 FLT3, O4'-phospho-L-tyrosine at 599, O4'-phospho-L-tyrosine at 768, O4'-phospho-L-tyrosine at 955, O4'-phospho-L-tyrosine at 969
  ZMYM2(1-1057)-p-5Y FLT3(586-993) fusion dimer = complex of 2 ZMYM2(1-1057)-p-5Y-FLT3(586-993) fusion
  ZMYM2(1-1057)-p-5Y-FLT3(586-993) fusion: with Insertion of residues 586 to 993 at 1058 from UniProt:P36888 FLT3, O4'-phospho-L-tyrosine at 591, O4'-phospho-L-tyrosine at 599, O4'-phospho-L-tyrosine at 768, O4'-phospho-L-tyrosine at 955, O4'-phospho-L-tyrosine at 969
  ZMYM2(1-1059)-p-4Y FLT3(594-993) fusion dimer = complex of 2 ZMYM2(1-1059)-p-4Y-FLT3(594-993) fusion
  ZMYM2(1-1059)-p-4Y-FLT3(594-993) fusion: with Insertion of residues 594 to 993 at 1060 from UniProt:P36888 FLT3, O4'-phospho-L-tyrosine at 599, O4'-phospho-L-tyrosine at 768, O4'-phospho-L-tyrosine at 955, O4'-phospho-L-tyrosine at 969
  MYO18A(1-1462)-p-4Y FLT3(595-993) fusion dimer = complex of 2 MYO18A(1-1462)-p-4Y-FLT3(595-993) fusion
  MYO18A(1-1462)-p-4Y-FLT3(595-993) fusion: with Insertion of residues 595 to 993 at 1463 from UniProt:P36888 FLT3, O4'-phospho-L-tyrosine at 599, O4'-phospho-L-tyrosine at 768, O4'-phospho-L-tyrosine at 955, O4'-phospho-L-tyrosine at 969
  ETV6(1-154insGSFILG)-p-6Y FLT3(573-993) fusion dimer = complex of 2 ETV6(1-154)insGSFILG-p-6Y-FLT3(573-993) fusion
  ETV6(1-338insGCS)-p-6Y FLT3(573-993) fusion dimer = complex of 2 ETV6(1-336)insGCS-p-6Y-FLT3(573-993) fusion
  ETV6(1-336)insGCS-p-6Y-FLT3(573-993) fusion: with Insertion of residues 570 to 993 at 337 from UniProt:P36888 FLT3, Replacement of residues 336 to 336 by AGCS, O4'-phospho-L-tyrosine at 589, O4'-phospho-L-tyrosine at 591, O4'-phospho-L-tyrosine at 599, O4'-phospho-L-tyrosine at 768, O4'-phospho-L-tyrosine at 955, O4'-phospho-L-tyrosine at 969
  ETV6(1-384)-p-6Y FLT3(573-993) fusion dimer = complex of 2 ETV6(1-384)-p-6Y-FLT3(573-993) fusion
  ETV6(1-384)-p-6Y-FLT3(573-993) fusion: with Insertion of residues 573 to 993 at 385 from UniProt:P36888 FLT3, O4'-phospho-L-tyrosine at 589, O4'-phospho-L-tyrosine at 591, O4'-phospho-L-tyrosine at 599, O4'-phospho-L-tyrosine at 768, O4'-phospho-L-tyrosine at 955, O4'-phospho-L-tyrosine at 969
PMID: 23168613, 27795560, 19345670, 17764812, 16761019
Followed by: step 12, step 3

3. FLT3 fusions activate STAT5
Active FLT3 fusions promote signaling through the STAT5 pathway as assessed by Western blotting against phosphorylated STAT5 (Grand et al, 2007; Vu et al, 2009; Chonabayashi et al, 2013; reviewed in Kazi and Roonstrand, 2019). In studies with the ETV6-FLT3 fusion EF1, STAT5 activation was shown to depend on tyrosine residues in the juxtamembrane domain and tyrosine kinase domain 1 region of FLT3 (Vu et al, 2009).
Equation: STAT5 + p-Y FLT3 fusion dimers -> p-Y FLT3 fusions:p-STAT5
Takes place in: cytosol
Where:
  STAT5 = any of STAT5A, STAT5B
  p-Y FLT3 fusions:p-STAT5 = complex of p-Y FLT3 fusion dimers, p-STAT5A, p-STAT5B
  p-STAT5A, p-STAT5B = any of p-Y694-STAT5A, p-Y699-STAT5B
  p-Y694-STAT5A: with O4'-phospho-L-tyrosine at 694
  p-Y699-STAT5B: with O4'-phospho-L-tyrosine at 699
PMID: 23168613, 19345670, 17764812, 31066629
Followed by: step 4

4. p-STAT5 dissociates from FLT3 fusion proteinsp-
Phosphorylated STAT5 is released from the receptor to fulfill its role as a nuclear transcription factor (Grand et al, 2007; Vu et al, 2009; Chonabayshi et al, 2013; reviewed in Murphy and Rani, 2015; Kazi and Roonstrand, 2019).
Equation: p-Y FLT3 fusions:p-STAT5 -> p-STAT5A, p-STAT5B
Takes place in: cytosol
PMID: 23168613, 19345670, 17764812, 31066629, 26716518

5. p-STAT5 translocates to nucleus downstream of mutant FLT3
Phosphorylated STAT5 translocates to the nucleus where it promotes transcription of a number of FLT3-dependent promoters (Mizuki et al, 2003; Takahashi et al, 2004; Kim et al, 2005; Nabinger et al, 2013; reviewed in Kazi and Ronnstrand, 2019; Rani and Murphy, 2015). STAT5-dependent transcriptional regulation of downstream targets contributes to hyperproliferation and oncogenesis in a number of cancers (reviewed in Rani and Murphy, 2015).
Equation: p-STAT5A, p-STAT5B [cytosol] -> p-STAT5 [nucleoplasm]
Where:
  p-STAT5 = any of p-Y694-STAT5A, p-Y699-STAT5B
PMID: 23103841, 15498859, 31066629, 12468433, 15003515, 26716518
Follows, from another pathway: p-STAT5 dissociates from mutant FLT3 (in STAT5 activation downstream of FLT3 ITD mutants)
Followed by: step 9, step 6

6. p-STAT5 binds the NOX4 promoter
Tyrosine phosphorylated STAT5 binds to target interferon gamma activated sequence (GAS) elements in the promoters of the NOX4 gene in response to signaling by FLT3 ITD mutants. NOX4 expression increases the production of reactive oxygen species, causing the oxidative inactivation of the protein phosphatase PTPRJ (also known as DEP1). As a result, FTL3 ITD mutants exhibit increased signaling, proliferation and transformation relative to WT FLT3 cells (Jayavelu et al 2016a; Godfrey et al, 2012; Kresinsky et al, 2015; reviewed in Jayavelu et al, 2016b).
Equation: p-STAT5 + RENOX (NOX4) (DNA) -> NOX4 gene:p-STAT5
Takes place in: nucleoplasm
Where:
  NOX4 gene:p-STAT5 = complex of p-STAT5, RENOX (NOX4) (DNA)
PMID: 26308771, 27666490, 29880609, 22438257
Followed by: step 7

7. FLT3 ITD- and STAT5-dependent NOX4 gene expression
NOX4 expression is upregulated in a FLT3 ITD- and STAT5-dependent manner relative to levels in wild type cells. NOX4 expression increases production of reactive oxygen species, resulting in the inhibition of the catalytic site of the FLT3 negative regulator PTPRJ (also known as DEP1). As a consequence, FLT3 ITD mutants show enhance signaling, proliferation and colony forming ability (Arora et al, 2011; Godfrey et al, 2012; Kesinsky et al, 2015; Jayavelu et al, 2016; reviewed in Jayavelu et al, 2016).
Equation: RENOX (NOX4) (DNA) [nucleoplasm] -> NOX4 [plasma membrane]
Activated by: NOX4 gene:p-STAT5 [nucleoplasm] (active unit: p-STAT5)
PMID: 26308771, 27666490, 29880609, 21262971, 22438257
Followed by: step 8

8. FLT3 ITD- and NOX4-dependent H2O2 production
NOX4 catalyzes the synthesis of H2O2 downstream of FLT3 ITD mutants in a STAT5-dependent manner, increasing the levels of reactive oxygen species (ROS) (Jayvavelu et al, 2016a; Sallmyer et al, 2008; Reddy et al, 2011). High ROS levels cause oxidative inactivation of the protein tyrosine phosphatase PTPRJ, also known as DEP1, a negative regulator of FLT3 signaling. In consequence, FLT3 ITD-expressing cells have higher signaling activity than the wild type, as well as increased proliferation (Arora et al, 2011; Godfrey et al, 2012; Kresinsky et al, 2015; Jayavelu et al, 2016a; reviewed in Jayavelu et al, 2016b).
Equation: NADPH + O2 + H+ -> H2O2 + NADP+
Takes place in: cytosol
Catalysed by: NOX4 [plasma membrane], NAD(P)H oxidase H2O2-forming activity (EC 1.6.3.1)
PMID: 26308771, 27666490, 29880609, 22438257, 18192505, 21072051

9. p-STAT5 binds the CDKN1A gene
p-STAT5 binds to its cognate sites in the promoter of the CDKN1A gene in a FLT3-ITD-dependent manner as assessed by reporter assay and electrophoretic mobility shift assay (EMSA) (Takahashi et al, 2004).
Equation: p21 gene (CDKN1A) + p-STAT5 -> p-STAT5:CDKN1A gene
Takes place in: nucleoplasm
Where:
  p-STAT5:CDKN1A gene = complex of p21 gene (CDKN1A), p-STAT5
PMID: 15003515
Followed by: step 10

10. FLT3 ITD- and STAT5-dependent CDKN1A gene expression
STAT5 binding to its cognate sites at positions -692 and -684 of the CDKN1a promoter leads to FLT3-dependent CDKN1A expression (Takahashi et al, 2004).
Equation: p21 gene (CDKN1A) -> CDKN1A
Takes place in: nucleoplasm
Activated by: p-STAT5:CDKN1A gene (active unit: p-STAT5)
PMID: 15003515

11. STAT5-dependent PIM1 gene expression downstream of FLT3 ITD and fusion mutants
PIM1 is a serine threonine kinase with roles in cellular proliferation, survival and escape from apoptosis. Its expression is upregulated in a number of hematological cancers (reviewed in Arrouchi et al, 2019; Zhang et al, 2018). PIM1 expression is upregulated in BaF3 cells expressing constitutively activated STAT5, and STAT5-mediated upregulation of PIM1 has been shown downstream of FLT ITD and ETV6-FLT3 fusion mutants (Nosaka et al, 1999; Kim et al, 2005; Vu et al, 2009; Okada et al, 2018).
Equation: PIM1 gene -> PIM1
Takes place in: nucleoplasm
Activated by: p-STAT5
PMID: 30370255, 19345670, 10469654, 15498859, 31359998, 29507660
Follows, from another pathway: STAT5 dimers translocate to the nucleus (in Interleukin-2 signaling)

12. Phosphorylated FLT3 fusions bind GRB2
FLT3 fusion proteins may signal through the PI3K/AKT and MAP kinase signaling pathway by first recruiting GRB2 to the phosphorylated receptor. This has been directly demonstrated for one of the ETV6-FLT3 fusions, where GRB2 binding was shown to depend on tyrosine residues corresponding to Y314 and Y354 of the ETV6 portion and Y768, Y955 and Y969 of the FLT3 portion. Mutation of these residues to phenylalanies abrogates GRB2 binding and interferes with downstream signaling and the ability of the fusion protein to transform BaF3 cells to IL-3-independent growth (Chonabayashi et al, 2013).
Equation: GRB2-1 + p-Y FLT3 fusion dimers -> p-Y FLT3 fusion dimers:GRB2
Takes place in: cytosol
Where:
  p-Y FLT3 fusion dimers:GRB2 = complex of GRB2-1, p-Y FLT3 fusion dimers
PMID: 23168613
Followed by: step 17, step 13

13. FLT3 fusions:GRB2 bind GAB2
The transforming ability of ETV6-FLT3 fusion proteins is reduced in a GAB2 null background, implicating signaling through this GRB2-interactor as critical for the oncogenic program driven by the fusions (Chonabayashi et al, 2013).
Equation: p-Y FLT3 fusion dimers:GRB2 + GAB2 -> p-Y FLT3 fusions:GRB2:GAB2
Takes place in: cytosol
Where:
  p-Y FLT3 fusions:GRB2:GAB2 = complex of p-Y FLT3 fusion dimers:GRB2, GAB2
PMID: 23168613
Followed by: step 14

14. FLT3 fusions phosphorylate GAB2
GAB2 is presumed to be phosphorylated downstream of active FLT3 fusion proteins, but this has not been directly demonstrated. ETV6-FLT3 is unable to transform primary myeloid cells from the bone marrow of Gab2-/- mice, implicating signaling through this pathway (Chonabayashi et al, 2013).
Equation: p-Y FLT3 fusions:GRB2:GAB2 + 2 ATP -> p-Y FLT3 fusions:GRB2:p-Y GAB2 + 2 ADP
Takes place in: cytosol
Catalysed by: p-Y FLT3 fusions:GRB2:GAB2, protein tyrosine kinase activity (active unit: p-Y FLT3 fusion dimers) (EC 2.7.10.2)
Where:
  p-Y FLT3 fusions:GRB2:p-Y GAB2 = complex of p-Y FLT3 fusion dimers:GRB2, p-Y-GAB2
  p-Y-GAB2: with O4'-phospho-L-tyrosine
PMID: 23168613
Followed by: step 15

15. FLT3 fusions recruit PIK3R1 through phosphorylated GAB2
FLT3 fusions signal through the PI3K/AKT pathway as assessed by increased phosphorylation of AKT downstream of activated fusions (Grand et al, 2007; Vu et al, 2009; Troadec et al, 20017; Chonabayashi et al, 2013; reviewed in Kazi and Roonstrand, 2019). Recruitment and activation of PI3K is likely mediated by GRB2-GAB2 as is the case for the wild-type receptor, although this has not been directly demonstrated (Zhang et al, 1999; Zhang et al, 2000; Masson et al, 2009).
Equation: p-Y FLT3 fusions:GRB2:p-Y GAB2 + PIK3R1 -> p-Y FLT fusions:GRB2:p-Y GAB2:PI3KR1
Takes place in: cytosol
Where:
  p-Y FLT fusions:GRB2:p-Y GAB2:PI3KR1 = complex of p-Y FLT3 fusions:GRB2:p-Y GAB2, PIK3R1
PMID: 23168613, 19438505, 27795560, 9918857, 19345670, 11027663, 17764812, 31066629
Followed by: step 16

16. FLT3 fusions recruit PIK3CA through PIK3R1
The 110 kDa catalytic subunit of PI3K is likely recruited to FLT3 fusions through interaction with the p85 regulatory subunit, as is the case for the wild-type receptor. GAB2-mediated conformational changes in the p85 regulatory subunit stimulate interaction with p110, and promote PI3K/AKT signaling downstream of activated FLT3 (Zhang et al, 1999; Zhang et al, 2000; Vu et al, 2007; Masson et al, 2009; Grand et al, 2007; Troadec et al, 2017; Chonabayashi et al, 2013; reviewed in Kazi and Ronnstrand, 2019).
Equation: PIK3CA + p-Y FLT fusions:GRB2:p-Y GAB2:PI3KR1 -> p-Y FLT3 fusions:GRB2:p-Y GAB2:PI3K
Takes place in: cytosol
Where:
  p-Y FLT3 fusions:GRB2:p-Y GAB2:PI3K = complex of p-Y FLT fusions:GRB2:p-Y GAB2:PI3KR1, PIK3CA
PMID: 23168613, 19438505, 27795560, 9918857, 19345670, 11027663, 17764812, 31066629

17. FLT3 fusions:GRB2 bind SOS1
Activated FTL3 fusion mutants have been shown to signal through the MAP kinase pathway as assessed through increased levels of phosphorylated ERK/MAPK proteins (Grand et al, 2007; Vu et al, 2009; Troadec et al, 2017; Chonabayashi et al, 2013; reviewed in Kazi and Roonstrand, 2019). The RAS guanine nucleotide exchange factor (GEF) SOS1 is presumed to be recruited downstream of GRB2 binding to FLT3 fusion protein, but this has not been directly demonstrated.
Equation: p-Y FLT3 fusion dimers:GRB2 + SOS1 -> p-Y FLT3 fusions:GRB2:SOS1
Takes place in: cytosol
Where:
  p-Y FLT3 fusions:GRB2:SOS1 = complex of p-Y FLT3 fusion dimers:GRB2, SOS1
PMID: 23168613, 27795560, 19345670, 17764812, 31066629
Followed by: step 18

18. SOS1-mediated nucleotide exchange of RAS downstream of FLT3 fusion mutants
SOS1-mediated nucleotide exchange on RAS is presumed to occur downstream of activated FLT3 fusion mutants, leading to increased phosphorylation of MAPK/ERK proteins (Grand et al, 2007; Vu et al, 2009; Troadec et al, 2017; Chonabayashi et al, 2013; reviewed in Kazi and Roonstrand et al, 2019).
Equation: p21 RAS:GDP [plasma membrane] + GTP [cytosol] -> GDP [cytosol] + p21 RAS:GTP [plasma membrane]
Catalysed by: p-Y FLT3 fusions:GRB2:SOS1 [cytosol], guanyl-nucleotide exchange factor activity (active unit: SOS1)
Where:
  p21 RAS:GDP = complex of GDP, mature p21 RAS
  mature p21 RAS = any of S-Farn-Me-PalmS KRAS4A, S-Farn-Me PalmS NRAS, S-Farn-Me-2xPalmS HRAS, S-Farn-Me KRAS4B
  S-Farn-Me-PalmS KRAS4A: with S-farnesyl-L-cysteine methyl ester at 186, S-palmitoyl-L-cysteine at 180
  S-Farn-Me PalmS NRAS: with S-farnesyl-L-cysteine methyl ester at 186, S-palmitoyl-L-cysteine at 181
  S-Farn-Me-2xPalmS HRAS: with S-farnesyl-L-cysteine methyl ester at 186, S-palmitoyl-L-cysteine at 181, S-palmitoyl-L-cysteine at 184
  S-Farn-Me KRAS4B: with S-farnesyl-L-cysteine methyl ester at 185
  p21 RAS:GTP = complex of GTP, mature p21 RAS
PMID: 23168613, 27795560, 19345670, 17764812, 31066629

Members (19): CDKN1A, ETV6, GAB2, GOLGB1, GRB2, HRAS, KRAS, MYO18A, NOX4, NRAS, PIK3CA, PIK3R1, PIM1, SOS1, SPTBN1, STAT5A, STAT5B, TRIP11, ZMYM2